RB1 - Phosphate (Retinoblastoma-associated protein, RB1, UniProt P06400)

Organism: Homo sapiens
Cofactors: Phosphate

Function
Key regulator of entry into cell division that acts as a tumor suppressor. Promotes G0-G1 transition when phosphorylated by CDK3/cyclin-C. Acts as a transcription repressor of E2F1 target genes. The underphosphorylated, active form of RB1 interacts with E2F1 and represses its transcription activity, leading to cell cycle arrest. Directly involved in heterochromatin formation by maintaining overall chromatin structure and, in particular, that of constitutive heterochromatin by stabilizing histone methylation. Recruits and targets histone methyltransferases SUV39H1, KMT5B and KMT5C, leading to epigenetic transcriptional repression. Controls histone H4 'Lys-20' trimethylation. Inhibits the intrinsic kinase activity of TAF1. Mediates transcriptional repression by SMARCA4/BRG1 by recruiting a histone deacetylase (HDAC) complex to the c-FOS promoter. In resting neurons, transcription of the c-FOS promoter is inhibited by BRG1-dependent recruitment of a phospho-RB1-HDAC1 repressor complex. Upon calcium influx, RB1 is dephosphorylated by calcineurin, which leads to release of the repressor complex (By similarity). In case of viral infections, interactions with SV40 large T antigen, HPV E7 protein or adenovirus E1A protein induce the disassembly of RB1-E2F1 complex thereby disrupting RB1's activity.

Regulation
Retinoblastoma-associated protein activates (+) RB1 - Phosphate
G1/S-specific cyclin-D1 activates (+) RB1 - Phosphate